Sucrase-isomaltase, intestinal (Glucosidase 2 subunit alpha, ROT2, UniProt P38138)

Organism: Saccharomyces cerevisiae S288C
EC: 3.2.1.84

Function
Catalytic subunit of glucosidase 2, which cleaves sequentially the 2 innermost alpha-1,3-linked glucose residues from the Glc(2)Man(9)GlcNAc(2) oligosaccharide precursor of immature glycoproteins.

Reactions catalysed
α-D-Glucose + D-Fructose <= Sucrose + Water